Organism: Homo sapiens

Regulation collected from pathway and interaction resources:
- CDK1 (Cyclin-dependent kinase 1) activates [this gene product] [PhosphoSite, REACH, RLIMS-P, SIGNOR; PMID 22354989, 24391510, 26653855, 26872783]
- [this gene product] ([this gene product]) activates [this gene product] [HINT, SIGNOR; PMID 27563826, 22354989]
- AKT1 (RAC-alpha serine/threonine-protein kinase) activates [this gene product] [PhosphoSite, SIGNOR; PMID 32123010]
- CCNA2+CDK2 complex activates [this gene product] [SIGNOR; PMID 24391510]
- CCNB1+CDK1 complex activates [this gene product] [SIGNOR; PMID 22354989]
- CTDP1 (RNA polymerase II subunit A C-terminal domain phosphatase) inhibits [this gene product] [SIGNOR; PMID 26653855]
- PPP2CA+PPP2R1A+PPP2R2A complex inhibits [this gene product] [SIGNOR; PMID 24391510]
- Signalling regulators without a cited paper, each acts on [this gene product]: CDK2 [PhosphoSite]
- Dephosphorylation at Ser90 by CTDP1 [SIGNOR; PMID 26653855]
- Dephosphorylation at Thr194 by PPP2R1A [SIGNOR; PMID 24391510]; PPP2R2A [SIGNOR; PMID 24391510]; PPP2CA [SIGNOR; PMID 24391510]
- Phosphorylation at Thr194 by CDK1 [PhosphoSite, REACH, RLIMS-P, SIGNOR; PMID 22354989, 24391510, 26872783]; CCNB1 [SIGNOR; PMID 22354989]; CDK2 [PhosphoSite, SIGNOR; PMID 24391510]; CCNA2 [PhosphoSite, SIGNOR; PMID 24391510]
- Phosphorylation at Thr207 by CDK1 [SIGNOR; PMID 22354989]; CCNB1 [SIGNOR; PMID 22354989]
- Phosphorylation at Thr299 by AKT1 [PhosphoSite, SIGNOR; PMID 32123010]
- Dephosphorylation at Ser453 by CTDP1 [SIGNOR; PMID 26653855]
- Phosphorylation at Ser875 by [this gene product] [RLIMS-P, SIGNOR; PMID 22354989, 26872783]; CDK1 [PhosphoSite]

Intercellular roles and location: intracellular, receptor

Target: MASTL
Identifier: Q96GX5
Protein name: Serine/threonine-protein kinase greatwall